Transferred to 1.14.14.118
EC 1.14.13.176
Class: Oxidoreductases > Acting on paired donors, with incorporation or reduction of molecular oxygen > With NADH or NADPH as one donor, and incorporation of one atom of oxygen into the other donor

Reactions in KEGG
  Tryprostatin B + [Reduced NADPH---hemoprotein reductase] + Oxygen <=> 6-Hydroxytryprostatin B + [Oxidized NADPH---hemoprotein reductase] + H2O (R10321)

Comment
  Transferred entry: tryprostatin B 6-hydroxylase. Now EC 1.14.14.118, tryprostatin B 6-hydroxylase

History
  EC 1.14.13.176 created 2013, deleted 2018
